MNXR188742: Ribose 5-phosphate phosphatase

Reaction: D-ribose + 2 H(+) + phosphate = alpha-D-ribofuranose 5-phosphate + H2O
Mass and charge balanced.
Compounds:
- D-ribose (MNXM1108051; chebi:47013), C5H10O5, charge 0, SMILES OC[C@H]1OC(O)[C@H](O)[C@@H]1O
- H(+) (MNXM1; mnx:PROTON), H, charge 1, SMILES [H+]
- phosphate (MNXM9; chebi:43474), HO4P, charge -2, SMILES [H]OP(=O)([O-])[O-]
- alpha-D-ribofuranose 5-phosphate (MNXM1363910; chebi:18189), C5H11O8P, charge 0, SMILES O=P(O)(O)OC[C@H]1O[C@H](O)[C@H](O)[C@@H]1O
- H2O (WATER; mnx:WATER), H2O, charge 0, SMILES [H]O[H]

The same reaction in each source database:
- BiGG R5PP (Ribose 5-phosphate phosphatase): Phosphate + D-Ribose = H2O H2O + Alpha-D-Ribose 5-phosphate
- BiGG R5PPpp (Ribose 5-phosphate phosphatase): Phosphate + D-Ribose = H2O H2O + Alpha-D-Ribose 5-phosphate
- Rhea 29471: D-ribose 5-phosphate + H2O = D-ribose + phosphate
- ModelSEED rxn09222 (ribose 5-phosphate phosphatase; R5PPpp): H2O + ribose-5-phosphate = Phosphate + D-Ribose
- ModelSEED rxn39058 (ribose 5-phosphate phosphatase; R5PP): H2O + alpha-D-Ribose 5-phosphate = Phosphate + D-Ribose
